MNXR133488: L-Ala-D/L-Glu epimerase

Reaction: Ala-Met (MNXM1370129) = L-Alanyl-D-methionine (MNXM168077)
Not balanced or not checked.
Compounds:
- Ala-Met (MNXM1370129; chebi:73806), C8H16N2O3S, charge 0, SMILES CSCC[C@H](NC(=O)[C@H](C)N)C(=O)O
- L-Alanyl-D-methionine (MNXM168077; sabiorkM:22901)
EC numbers: 5.1.1.20 (L-Ala-D/L-Glu epimerase)

The same reaction in each source database:
- SABIO-RK 7805: L-Alanyl-D-methionine = L-Alanyl-L-methionine
